Relations of Homo sapiens PSMA6 in Comparative Toxicogenomics Database, through Pathway Commons
Pathway Commons computed the links between genes from records about chemicals. Many just mean that two genes share a chemical or a treatment in the cited papers.

PSMA6 has its state changed by AQP7 [PMID 11972053, 32406909]; AQP9 [PMID 11972053, 19341753, 32406909]; AS3MT [PMID 28537708, 32406909]; CTSL [PMID 23968587, 32406909]; GSTO1 [PMID 16930657, 32406909]; PNP [PMID 12928150, 19248796, 32406909]; SLCO1B1 [PMID 16479312, 32406909].
PSMA6 is affected by 4,4'-sulfonyldiphenol [PMID 34186270]; Arsenic Trioxide [PMID 20458559]; Bisphenol B [PMID 34186270]; CGP 52608 [PMID 28238834]; N-benzyloxycarbonyl-L-leucyl-L-leucyl-L-leucinal [PMID 31806706]; Resveratrol [PMID 23557933]; aristolochic acid A [PMID 33212167]; arsenite(3-) [PMID 32406909]; benzo[a]pyrene [PMID 20097212]; bisphenol A [PMID 26982218, 29275510, 30903817, 37567409]; bisphenol F [PMID 34186270]; caffeine [PMID 35688186]; chloropicrin [PMID 26352163]; crocidolite asbestos [PMID 29523930]; cyclosporin A [PMID 20106945]; doxorubicin [PMID 17346995]; ivermectin [PMID 32959892]; menadione [PMID 20044591]; ozone [PMID 35430440]; paracetamol [PMID 25704631, 33387578]; quercitrin [PMID 25193878]; tanespimycin [PMID 31370342]; tert-butyl hydroperoxide [PMID 15336504].
PSMA6 is in a complex with G3BP1; RORA.